Review on molnupiravir as a promising oral drug for the treatment of COVID-19
Review on molnupiravir as a promising oral drug for the treatment of COVID-19. Elham Zarenezhad, et al. Med Chem Res. 2022;31(2):232-243. PMC8721938, S1

Synthetic pathway revealed from molnupiravir by Emory University in 2019.

Text mining of the figure suggests these Homo sapiens genes: TSPAN2, NDC1, RAB8A, MAP2K1, ME1, PCDHB16
